NRK1 (SGD:S000005073)
GO-CAM causal activity model. Organism: Saccharomyces cerevisiae S288C.

Annotated activities:
- NRK1 acts in nicotinamide riboside metabolic process [genetic interaction: PMID 15137942]
- NRK1 acts in NAD+ biosynthetic process via the salvage pathway [genetic interaction: PMID 15137942]
- NRK1 acts in NAD+ biosynthetic process [genetic interaction: PMID 17914902]
- NRK1 has ribosylnicotinamide kinase activity [direct assay: PMID 15137942]
Other statements:
- NRK1 (located in cytoplasm) [high throughput direct assay: PMID 14562095]
- NRK1 (located in fungal-type vacuole) [high throughput direct assay: PMID 26928762]